RFC3 (Homo sapiens): relations recorded in Comparative Toxicogenomics Database
Gene-to-gene relations here were derived automatically, often by joining two papers through a shared chemical. They need not mean that one gene acts on the other.

RFC3 has its expression controlled by CYP3A4 [PMID 33884520]; PPARA [PMID 19710929].
RFC3 has its state changed by OGA.
RFC3 is affected by 17alpha-ethynylestradiol [PMID 17942748, 18936297]; 17beta-estradiol [PMID 19167446]; 2,3,7,8-tetrachlorodibenzodioxine [PMID 21802500]; 2-palmitoylglycerol [PMID 37199045]; 5-azacytidine [PMID 18720364]; Dasatinib [PMID 20579391]; Enterolactone [PMID 19167446]; FR900359 [PMID 37730182]; Glyphosate [PMID 31295307]; N-methyl-4-phenylpyridinium [PMID 24810058]; Resveratrol [PMID 19167446]; all-trans-retinoic acid [PMID 16054129, 33167477]; arsenite(3-) [PMID 22959463]; atrazine [PMID 22378314]; azathioprine [PMID 22623647]; benzo[a]pyrene [PMID 21802500, 22228805, 27901495, 32234424, 33411230]; benzo[a]pyrene diol epoxide I [PMID 19150397, 20382639]; bis(2-chloroethyl) sulfide [PMID 25102026]; bisphenol A [PMID 29275510, 37567409]; calcitriol [PMID 21592394]; cannabidiol [PMID 34122009, 36519830]; cisplatin [PMID 21858171]; copper(II) sulfate [PMID 19549813]; coumestrol [PMID 19167446]; cyclosporin A [PMID 19770486, 20106945, 21632981, 25562108].
RFC3 is affected by dicrotophos [PMID 28302478]; dioxygen [PMID 24236059, 26516004]; doxorubicin [PMID 29803840]; enzyme inhibitor [PMID 23301498]; formaldehyde [PMID 23649840]; irinotecan [PMID 15956246]; ivermectin [PMID 32959892]; lead(0) [PMID 28903495]; lipopolysaccharide [PMID 28070326]; malathion [PMID 16079077]; methyl methanesulfonate [PMID 23649840]; methylarsonous acid [PMID 23487506]; nickel dichloride [PMID 17312168]; paracetamol [PMID 22230336, 33387578]; pirinixic acid [PMID 19710929]; piroxicam [PMID 21858171]; propanal [PMID 26079696]; quercetin [PMID 21632981]; sodium arsenite [PMID 34032870]; sunitinib [PMID 31533062]; tert-butyl hydroperoxide [PMID 15336504]; testosterone [PMID 21592394, 33359661]; thalidomide [PMID 18720364]; thapsigargin [PMID 22378314]; troglitazone [PMID 19140230].
RFC3 is affected by tunicamycin [PMID 22378314]; valproic acid [PMID 23179753, 25979313, 28001369]; vorinostat [PMID 27188386].